5,6alpha-Epoxy-5alpha-cholestane
KEGG compound C05423

Properties
  Formula: C27H46O
  Exact mass: 386.3549
  Mol weight: 386.65

Reactions
  5-Cholestene + NADPH + Oxygen + H+ <=> 5,6alpha-Epoxy-5alpha-cholestane + NADP+ + H2O (R04790, EC 1.14.13.-)
  5,6alpha-Epoxy-5alpha-cholestane + H2O <=> 5alpha-Cholestan-5alpha,6beta-diol (R04794, EC 3.3.2.-)

Cross-references
  PubChem: 7787
  ChEBI: 27634
  J-GLOBAL: J143.586H
